Schematic diagram for ABeta-induced mitochondrial dysfunction via ROS-Sp1-Crif1 pathway
CR6-interacting factor 1 is a key regulator in Aβ-induced mitochondrial disruption and pathogenesis of Alzheimer's disease. J Byun, et al. Cell Death Differ. 2015 Jun;22(6):959-973. PMC4423180, F7

Schematic diagram for Aβ-induced mitochondrial dysfunction via ROS-Sp1-Crif1 pathway. Based on our experimental data, Aβ-induced ROS facilitated the reduction of Crif1 mRNA levels by increasing the sumoylation of Sp1. Reduced Crif1 expression resulted in disruption of mitochondrial morphology and mitochondrial functions, which leads to neuronal cell death shown in AD brains
